Category: Shisa family members
Organism: Homo sapiens
Source: HGNC, mainclass

Members (8):
SHISA2, SHISA3, SHISA4, SHISA5, SHISA6, SHISA7, SHISA8, SHISA9